One subsystem of Published model iRS1597, a genome-scale metabolic model of Arabidopsis thaliana: 28 reactions and 42 genes.
The model file names no subsystems; reactions are grouped by the subsystem or pathway that their identifiers have in BiGG, VMH, KEGG or MetaCyc, so a group may be only a fragment of its pathway.

- 5'-Methylthioadenosine + 1-Aminocyclopropane-1-carboxylate => S-Adenosyl-L-methionine in the cytoplasm. S-adenosyl-L-methionine methylthioadenosine-lyase, encoded by ACS4 or ACS9 or ACS1 or ACS8 or ACS5.
- Succinyl-CoA + L-Homoserine => CoA + O-Succinyl-L-homoserine in the cytoplasm. Succinyl-CoA:L-homoserine O-succinyltransferase, no gene assigned.
- L-Cysteine + O-Succinyl-L-homoserine => Succinate + H+ + L-Cystathionine in the cytoplasm. O-Succinyl-L-homoserine succinate-lyase (adding cysteine), encoded by MTO1.
- H2O + O-Succinyl-L-homoserine <=> NH3 + Succinate + 2-Oxobutanoate in the cytoplasm. O-Succinyl-L-homoserine succinate-lyase (deaminating;, encoded by MTO1.
- Sulfide + O-Succinyl-L-homoserine <=> Succinate + L-Homocysteine in the cytoplasm. O4-succinyl-L-homoserine:hydrogen sulfide, encoded by SPS2 or ABC4 or SPS1 or COS1 or COX10.
- L-Homocysteine + Adenosine => H2O + S-Adenosyl-L-homocysteine in the cytoplasm. S-Adenosyl-L-homocysteine hydrolase, encoded by SAHH2.
- S-Adenosyl-L-homocysteine + L-Methionine => S-Adenosyl-L-methionine + L-Homocysteine in the cytoplasm. S-Adenosyl-L-methionine:L-homocysteine S-methyltransferase, encoded by HMT3.
- L-Homocysteine + 5-Methyltetrahydrofolate => L-Methionine + Tetrahydrofolate in the cytoplasm. 5-Methyltetrahydrofolate:L-homocysteine S-methyltransferase, no gene assigned.
- H2O + ATP + L-Methionine => Orthophosphate + Diphosphate + S-Adenosyl-L-methionine + H+ in the cytoplasm. ATP:L-methionine S-adenosyltransferase, encoded by MAT3 or MTO3.
- Acetate + H+ + Sulfite + L-Homocysteine + Thioredoxin disulfide <=> Thiosulfate + Thioredoxin + O-Acetyl-L-homoserine in the cytoplasm. O-acetyl-L-homoserine acetate-lyase (L-homocysteine forming), encoded by MTO1.
- Acetate + H+ + L-Cystathionine <=> L-Cysteine + O-Acetyl-L-homoserine in the cytoplasm. O-Acetyl-L-homoserine succinate-lyase (adding cysteine), no gene assigned.
- 2-Oxoglutarate + L-Cysteine <=> L-Glutamate + Mercaptopyruvate in the cytoplasm. L-Cysteine:2-oxoglutarate aminotransferase, encoded by ASP4.
- L-Glutamate + 3-Sulfopyruvate <=> 2-Oxoglutarate + L-Cysteate in the cytoplasm. L-Cysteate:2-oxoglutarate aminotransferase, encoded by ASP4 or ASP2.
- 2-Oxoglutarate + 3-Sulfino-L-alanine => L-Glutamate + 3-Sulfinylpyruvate in the cytoplasm. 3-Sulfino-L-alanine:2-oxoglutarate aminotransferase, encoded by ASP4 or ASP1 or ASP5 or ASP3 or ASP2.
- L-Glutamate + 4-Methylthio-2-oxobutanoic acid => 2-Oxoglutarate + L-Methionine in the cytoplasm. 2-keto-4-methylthiobutyrate transamination, no gene assigned.
- NADH + H+ + Mercaptopyruvate => NAD+ + 3-Mercaptolactate in the cytoplasm. 3-Mercaptolactate:NAD+ oxidoreductase, encoded by AT4G17260.
- DL-Glutamate + Mercaptopyruvate => 2-Oxoglutarate + L-Cysteine in the cytoplasm. L-Cysteine:2-oxoglutarate aminotransferase, encoded by ASP4 or ASP2.
- H2O + L-Cysteine => NH3 + Pyruvate + Hydrogen sulfide in the cytoplasm. L-Cysteine hydrogen-sulfide-lyase (deaminating; pyruvate-forming), no gene assigned.
- Hydrogen sulfide + O-Acetyl-L-homoserine => Acetate + L-Homocysteine in the cytoplasm. O-acetyl-L-homoserine:hydrogen sulfide, no gene assigned.
- Acetate + 2 H+ + S-Sulfo-L-cysteine => Thiosulfate + O-Acetyl-L-serine in the cytoplasm. O3-Acetyl-L-serine acetate-lyase (adding hydrogen sulfide), encoded by AT1G55880 or CYSD1 or (OASA2 and DES1) or CYSC1.
- CoA + O-Acetyl-L-serine => Acetyl-CoA + L-Serine in the cytoplasm. acetyl-CoA:L-serine O-acetyltransferase, encoded by SERAT2;1 or SERAT1;1.
- L-Homocysteine + 5-Methyltetrahydropteroyltri-L-glutamate => L-Methionine + Tetrahydropteroyltri-L-glutamate in the cytoplasm. 5-Methyltetrahydropteroyltri-L-glutamate:L-homocysteine, encoded by MS3.
- S-Adenosyl-L-homocysteine + H+ + DNA 5-methylcytosine => S-Adenosyl-L-methionine + DNA cytosine in the cytoplasm. S-Adenosyl-L-methionine:DNA (cytosine-5-)-methyltransferase, encoded by CMT3 or (AT4G08990 and DMT2) or MEE57 or DNMT2 or MET1.
- H2O + L-Cystathionine => NH3 + Pyruvate + L-Homocysteine in the cytoplasm. L-cystathionine L-homocysteine-lyase (deaminating; pyruvate-forming), encoded by CBL.
- H2O + L-Cystine => NH3 + Pyruvate + Thiocysteine in the cytoplasm. L-Cystine Lysteine-lyase (deaminating), no gene assigned.
- H+ + 5'-Methylthioadenosine + Spermine <=> Spermidine + S-Adenosylmethioninamine in the cytoplasm. S-adenosylmethioninamine:spermidine 3-aminopropyltransferase, no gene assigned.
- H+ + 5'-Methylthioadenosine + Spermidine => Putrescine + S-Adenosylmethioninamine in the cytoplasm. S-adenosylmethioninamine:putrescine 3-aminopropyltransferase, encoded by SPDS1 or SPDS2.
- CO2 + S-Adenosylmethioninamine => S-Adenosyl-L-methionine in the cytoplasm. S-adenosyl-L-methionine carboxy-lyase, encoded by SAMDC or AT3G25570 or AT5G15950 or BUD2.

Subsystem: Cysteine and methionine metabolism